Data on one enzyme class from the literature (BRENDA) (part 7 of 7)
Natural substrates and products in Drosophila melanogaster: RH + [reduced NADPH-hemoprotein reductase] + O2 -> ROH + [oxidized NADPH-hemoprotein reductase] + H2O [Wang 2012]
Activators (+) in Drosophila melanogaster: methanol (dietary methanol exposure dramatically increases enzyme activity) [Wang 2012]
Expression in Drosophila melanogaster: up-regulated (dietary methanol exposure increases gene expression of the genes CYP305A1, CYP9F2, CYP28A5, CYP4AA1, and CYP4E2) [Wang 2012]
Source tissue in Drosophila melanogaster: larva [Wang 2012]
Substrates and products in Aspergillus terreus: the enzyme catalyzes oxidation of methanol, acetone, dimethylsulfoxide, n-hexadecane, n-octadecane, and naphthalene [Vatsyayan 2007]
Cofactors in Aspergillus terreus: FADH2 [Vatsyayan 2007]
Metals and ions in Aspergillus terreus: Fe2+ (heme iron) [Vatsyayan 2007]
Localisation in Aspergillus terreus: cytosol (in n-hexadecane-grown cells) [Vatsyayan 2007]; microsome (in glucose-grown cells) [Vatsyayan 2007]; mitochondrion (light mitochondrial fraction, in glucose-grown cells) [Vatsyayan 2007]
Subunits in Aspergillus terreus: x * 110000, SDS-PAGE [Vatsyayan 2007]
Molecular weight in Aspergillus terreus: 110000 Da (x * 110000, SDS-PAGE) [Vatsyayan 2007]
Natural substrates and products in Artemisia annua: RH + [reduced NADPH-hemoprotein reductase] + O2 -> ROH + [oxidized NADPH-hemoprotein reductase] + H2O [Misra 2012]
Substrates and products in Artemisia annua: capric acid + [reduced NADPH-hemoprotein reductase] + O2 -> ? [Misra 2012]; cinnamic acid + [reduced NADPH-hemoprotein reductase] + O2 -> ? [Misra 2012]; lauric acid + [reduced NADPH-hemoprotein reductase] + O2 -> ? [Misra 2012]; no activity with valencene, beta-caryophyllene, ledene, gurjunene, farnesene, epdicedrol, artemisinic acid, arteannulin B, artemisinin, dihydroartemisinic acid, norannuic acid, myristic acid, and palmitic acid [Misra 2012]
Source tissue in Artemisia annua: glandular trichome [Misra 2012]; leaf [Misra 2012]
Cloning in Artemisia annua: expressed in Saccharomyces cerevisiae [Misra 2012]
Natural substrates and products in Curvularia lunata: RH + [reduced NADPH-hemoprotein reductase] + O2 -> ROH + [oxidized NADPH-hemoprotein reductase] + H2O [Lah 2011]
Substrates and products in Curvularia lunata: 3-methoxybenzoic acid + [reduced NADPH-hemoprotein reductase] + O2 -> 3,4-dihydroxybenzoic acid + [oxidized NADPH-hemoprotein reductase] + H2O (when reconstituted with cytochrome P450 reductase 2, CYP53A15 converts 3-methoxybenzoic acid to 3,4-dihydroxybenzoic acid) [Lah 2011]; 3-methoxybenzoic acid + [reduced NADPH-hemoprotein reductase] + O2 -> 3-hydroxybenzoic acid + [oxidized NADPH-hemoprotein reductase] + H2O (when reconstituted with cytochrome P450 reductase 1, CYP53A15 converts 3-methoxybenzoic acid to 3-hydroxybenzoic acid) [Lah 2011]; benzoic acid + [reduced NADPH-hemoprotein reductase] + O2 -> 4-hydroxybenzoic acid + [oxidized NADPH-hemoprotein reductase] + H2O (when reconstituted with cytochrome P450 reductase 1, CYP53A15 converts benzoic acid to 4-hydroxybenzoic acid) [Lah 2011]; benzoic acid + [reduced NADPH-hemoprotein reductase] + O2 -> 3,4-dihydroxybenzoic acid + [oxidized NADPH-hemoprotein reductase] + H2O (when reconstituted with cytochrome P450 reductase 2, CYP53A15 converts benzoic acid to 3,4-dihydroxybenzoic acid) [Lah 2011]
Function in Curvularia lunata: physiological function (CPR1 is important in primary metabolism, whereas CPR2 plays a role in xenobiotic detoxification) [Lah 2011]
Cloning in Curvularia lunata: expressed in Escherichia coli strain C43(DE3) [Lah 2011]
Substrates and products in Saccharothrix espanaensis: apigenin + [reduced NADPH-hemoprotein reductase] + O2 -> 3',8-dihydroxyapigenin + [oxidized NADPH-hemoprotein reductase] + H2O [Lee 2014]; daidzein + [reduced NADPH-hemoprotein reductase] + O2 -> 3'-hydroxydaidzein + [oxidized NADPH-hemoprotein reductase] + H2O [Lee 2014]; eriodictyol + [reduced NADPH-hemoprotein reductase] + O2 -> 6-hydroxyeriodictyol + 8-hydroxyeriodictyol + [oxidized NADPH-hemoprotein reductase] + H2O [Lee 2014]; genistein + [reduced NADPH-hemoprotein reductase] + O2 -> 3',8-dihydroxygenistein + [oxidized NADPH-hemoprotein reductase] + H2O [Lee 2014]; luteolin + [reduced NADPH-hemoprotein reductase] + O2 -> 3',8-dihydroxyapigenin + [oxidized NADPH-hemoprotein reductase] + H2O [Lee 2014]; isoform Sam5 hydroxylates isoflavones, flavanones, and flavones but does not produce any detectable hydroxylated product with flavonols. Naringenin is the most preferred substrate, followed by eriodictyol, genistein,apigenin, luteolin, and daidzein [Lee 2014]; naringenin + [reduced NADPH-hemoprotein reductase] + O2 -> eriodictyol + 6-hydroxyeriodictyol + 8-hydroxyeriodictyol + [oxidized NADPH-hemoprotein reductase] + H2O [Lee 2014]
Cloning in Saccharothrix espanaensis: expression in Escherichia coli [Lee 2014]
Application in Saccharothrix espanaensis: synthesis (coexpression of P450 reductase with Sam5 in Escherichia coli enhances hydroxylation by approximately from 34 to 50%, depending on the flavonoid used. Optimization of the production of bioactive flavonoids, 8-hydroxyluteolin and 3'-hydroxydaidzein, in this system gives 88 mg/l of 8-hydroxyluteolin and 75 mg/l of 3'-hydroxydaidzein) [Lee 2014]
Expression in Neogale vison: up-regulated (exposure to both 2,3,7,8-tetrachlorodibenzofuran and 2,3,4,7,8-pentachlorodibenzofuran results in dose-dependent increase of CYP1A2 mRNA due to an underlying aryl hydrocarbon receptor-mediated mechanism) [Zhang 2009]; up-regulated (exposure to both 2,3,7,8-tetrachlorodibenzofuran and 2,3,4,7,8-pentachlorodibenzofuran results in dose-dependent increases of CYP1A1 mRNA and CYP1A protein levels due to an underlying aryl hydrocarbon receptor-mediated mechanism. Upregulation of CYP1A mRNA in liver is more consistent to the sum adipose 2,3,7,8-tetrachlorodibenzo-p-dioxin equivalent concentration than to the liver 2,3,7,8-tetrachlorodibenzo-p-dioxin equivalent concentration in minks treated with 2,3,7,8-tetrachlorodibenzofuran or 2,3,4,7,8-pentachlorodibenzofuran) [Zhang 2009]
Localisation in Neogale vison: microsome [Zhang 2009]
Source tissue in Neogale vison: liver [Zhang 2009]; lung [Zhang 2009]
Molecular weight in Neogale vison: 57900 Da (sequence analysis) [Zhang 2009]; 58500 Da (sequence analysis) [Zhang 2009]
Natural substrates and products in Monopterus albus: the concomitant down-regulation of P450arom and up-regulation of P45011beta are of pivotal importance to the sex change [Liu 2009]
Source tissue in Monopterus albus: genes differentially expressed during the sex change process [Liu 2009]; ovary (predominantly, 17times higher expression than in testis) [Liu 2009]; ovotestis (much less) [Liu 2009]; testis (barely, almost undetectable) [Liu 2009]
Substrates and products in synthetic construct: (+)-camphor + [reduced NADPH-hemoprotein reductase] + O2 -> (+)-exo-5-hydroxycamphor + [oxidized NADPH-hemoprotein reductase] + H2O [Robin 2009]
Cofactors in synthetic construct: NADPH [Robin 2009]
Activators (+) in synthetic construct: FMN (the linker region between P450 and FMN domain proves to be important for the effective biotransformation of (+)-camphor) [Robin 2009]
Function in synthetic construct: physiological function (chimeric P450cam-RhFRed reductase domain enzyme shows improved biotransformation of 80% conversion at 30 mM substrate concentration) [Robin 2009]
Cloning in synthetic construct: chimeric oxygenase, in which the P450cam domain is fused to the reductase host domains of a P450RhF from Rhodococcus sp. strain NCIMB 9784. Plasmids containing the P450cam-RhFRed gene (L1-L7) transformed into Escherichia coli BL21-DE3cells [Robin 2009]
Purification in synthetic construct: in two steps by nickel chelating column chromatography followed by anion exchange column chromatography [Robin 2009]
Natural substrates and products in Streptomyces sp.: avermectin + [reduced NADPH-hemoprotein reductase] + O2 -> 4''-oxo-avermectin + [oxidized NADPH-hemoprotein reductase] + H2O (4''-oxo-avermectin is a key intermediate in the manufacture of the agriculturally important insecticide emamectin benzoate from the natural product avermectin, overview) [Jungmann 2005]
Substrates and products in Streptomyces sp.: avermectin + [reduced NADPH-hemoprotein reductase] + O2 -> 4''-oxo-avermectin + [oxidized NADPH-hemoprotein reductase] + H2O (avermectin oxidation activity) [Jungmann 2005]
Cofactors in Streptomyces sp.: Ferredoxin [Jungmann 2005]
Cloning in Streptomyces sp.: gene family Ema, DNA and amino acid sequence determination and analysis [Jungmann 2005]
Natural substrates and products in Helicoverpa zea: aflatoxin B1 + [reduced NADPH-hemoprotein reductase] + O2 -> ? (i.e. AFB1, bioactivation of the carcinogenic mycotoxin to a toxic compound, although not acutely toxic at low concentrations, AFB1 had significant chronic effects, including protracted development, increased mortality, decreased pupation rate, and reduced pupal weight, sensitivity varies with developmental stage, whereas intermediate concentrations causes complete mortality in first instars, this same concentration has no detectable adverse effects on larvae encountering AFB1 in fifth instar. These compounds owe their toxicity to their ability to form irreversible adducts to nucleic acids with the concomitant inhibition of DNA replication and DNA-dependent transcription, mortality, overview) [Zeng 2006]
Substrates and products in Helicoverpa zea: aflatoxin B1 + [reduced NADPH-hemoprotein reductase] + O2 -> ? [Zeng 2006]
Cofactors in Helicoverpa zea: NADPH [Zeng 2006]
Activators (+) in Helicoverpa zea: Phenobarbital (induces the enzyme) [Zeng 2006]
Inhibitors (-) in Helicoverpa zea: piperonyl butoxide [Zeng 2006]
Substrates and products in Echinochloa phyllopogon: bispyribac-sodium + [reduced NADPH-hemoprotein reductase] + O2 -> ? [Yun 2005]; fenoxaprop-ethyl + [reduced NADPH-hemoprotein reductase] + O2 -> ? [Yun 2005]; thiobencarb + O2 + reduced flavoprotein -> ? [Yun 2005]
Activators (+) in Echinochloa phyllopogon: the enzymes of both herbicide-resiatnt and herbicide-sensitive type are induced by bispyribac-sodium, fenoxaprop-ethyl, and thiobencarb, but to a higher extent the herbicide-resistant enzyme type, enzyme induction is part of the multi-herbicide resistace mechanism, overview [Yun 2005]
Source tissue in Echinochloa phyllopogon: seedling [Yun 2005]
Substrates and products in Postia placenta: 2 3,5,4'-trimethoxy-trans-stilbene + 2 [reduced NADPH-hemoprotein reductase] + 2 O2 -> 3-hydroxy-5,4'-dimethoxy-trans-stilbene + 3,5-dihydroxy-4'-methoxy-trans-stilbene + 2 [oxidized NADPH-hemoprotein reductase] + 2 H2O [Ide 2012]; 3,5-dimethoxy-trans-stilbene + [reduced NADPH-hemoprotein reductase] + O2 -> ? [Ide 2012]; no reaction with trans-stilbene [Ide 2012]
Cloning in Postia placenta: expressed in Saccharomyces cerevisiae [Ide 2012]
Natural substrates and products in Phaffia rhodozyma: the enzyme is involved in the biosynthesis of astaxanthin, overview [Alvarez 2006]
Metals and ions in Phaffia rhodozyma: Fe2+ (heme iron) [Alvarez 2006]
Variants in Phaffia rhodozyma: construction and analysis of insertion mutant strains defective in biosynthesis of astaxanthin, the mutants are selected by accumulation of astaxanthin precursors [Alvarez 2006]
Cloning in Phaffia rhodozyma: gene crtS, DNA and amino acid sequence determination of different strains [Alvarez 2006]
Substrates and products in Bacillus licheniformis DSM 13: (R)-(+)-limonene + 2 O2 + 2 NADPH -> (R)-cis-1,2-limonene epoxide + cis-carveol + 2 NADP+ + 2 H2O (CYP102A7, high activity) [Dietrich 2008]; (S)-(-)-limonene + NADPH + O2 -> (S)-trans-1,2 limonene epoxide + NADP+ + H2O (CYP102A7, high activity) [Dietrich 2008]; 10-p-nitrophenoxydecanoic acid + NADPH + O2 -> ? (CYP102A7) [Dietrich 2008]; arachidonic acid + O2 + NADPH -> 20-hydroxyeicosatetraenoic acid + H2O + NADP+ (CYP102A7) [Dietrich 2008]; CYP102A7 is active towards medium-chain fatty acids but shows a strong preference for saturated over unsaturated fatty acids. Besides fatty acids, CYP102A7 is able to catalyse the oxidation of cyclic and acyclic terpenes with high activity and coupling efficiency. 7-methoxycoumarin is not converted by CYP102A7. No NADPH consumption with 11-deoxycortisol, dextromethorphane, testosterone and cyclic and acyclic alkanes as substrates [Dietrich 2008]
Substrates and products in Streptomyces coelicolor A3(2): arachidonic acid + [reduced NADPH-hemoprotein reductase] + O2 -> 18-hydroxyarachidonic acid + 14,15-epoxyeicosa-5,8,11-trienoic acid + 11,12-epoxyeicosa-5,8,14-trienoic acid + [oxidized NADPH-hemoprotein reductase] + H2O (product: reaction products generated by isoform CYP102B1) [Lamb 2010]; arachidonic acid + [reduced NADPH-hemoprotein reductase] + O2 -> 18-hydroxyarachidonic acid + 14,15-epoxyeicosa-5,8,11-trienoic acid + [oxidized NADPH-hemoprotein reductase] + H2O (product: reaction products generated by isoform CYP102A1) [Lamb 2010]; palmitate, stearate, and oleate show negligible binding to isoform CYP102B1, in contrast to CYP102A1 [Lamb 2010]; oleic acid + [reduced NADPH-hemoprotein reductase] + O2 -> ? [Lamb 2010]; palmitic acid + [reduced NADPH-hemoprotein reductase] + O2 -> ? [Lamb 2010]
Natural substrates and products in Priestia megaterium ATCC 14581: indane + [reduced NADPH-hemoprotein reductase] + O2 -> (S)-3-hydroxy-indane + [oxidized NADPH-hemoprotein reductase] + H2O [Roiban 2014]; tetralin + [reduced NADPH-hemoprotein reductase] + O2 -> (S)-4-hydroxy-tetralin + [oxidized NADPH-hemoprotein reductase] + H2O [Roiban 2014]
Substrates and products in Priestia megaterium ATCC 14581: 1-indanone + [reduced NADPH-hemoprotein reductase] + O2 -> (S)-3-hydroxy-1-indanone + [oxidized NADPH-hemoprotein reductase] + H2O [Roiban 2014]; 1-tetralone + [reduced NADPH-hemoprotein reductase] + O2 -> (S)-4-hydroxy-1-tetralone + [oxidized NADPH-hemoprotein reductase] + H2O [Roiban 2014]; 7-methoxy-1-tetralone + [reduced NADPH-hemoprotein reductase] + O2 -> (S)-4-hydroxy-7-methoxy-1-tetralone + [oxidized NADPH-hemoprotein reductase] + H2O [Roiban 2014]
Substrates and products in Sporothrix schenckii: ketoconazole + reduced flavoprotein + O2 -> ? + oxidized flavoprotein + H2O [Matowane 2018]
Cofactors in Sporothrix schenckii: cytochrome P450 [Matowane 2018]
Crystal structure in Sporothrix schenckii: 3D modeling of CYP51, presence of characteristic P450 motifs with a exceptionally large reductase interaction site 2. A number of mutations can be associated with ketoconazole resistance, especially at the channel entrance to the active site. Better stabilization of itraconazole, compared to ketoconazole, maybe due to a hydrogen bond with residue Asn230 [Matowane 2018]
Substrates and products in Roseibium aggregatum DSM 13394: (methylsulfanyl)benzene + [reduced NADPH-hemoprotein reductase] + H+ + O2 -> methyl(phenyl)sulfaniumolate + [oxidized NADPH-hemoprotein reductase] + ? [Yin 2014]; 1-chloro-4-(methylsulfanyl)benzene + [reduced NADPH-hemoprotein reductase] + H+ + O2 -> (4-chlorophenyl)(methyl)sulfaniumolate + [oxidized NADPH-hemoprotein reductase] + ? [Yin 2014]; 1-chloro-4-ethenylbenzene + [reduced NADPH-hemoprotein reductase] + H+ + O2 -> (4-chlorophenyl)acetaldehyde + 2-(4-chlorophenyl)oxirane + 2-(4-chlorophenyl)ethan-1-ol + [oxidized NADPH-hemoprotein reductase] + ? [Yin 2014]; 1-methoxy-4-(methylsulfanyl)benzene + [reduced NADPH-hemoprotein reductase] + H+ + O2 -> (4-methoxyphenyl)(methyl)sulfaniumolate + [oxidized NADPH-hemoprotein reductase] + ? [Yin 2014]; versatile catalyst, exhibiting hydroxylation and epoxidation activities as well as O-dealkylation and asymmetric sulfoxidation activities. Alkylbenzenes, aromatic bicyclic molecules, and terpenoids are hydroxylated by Cyp116B4 [Yin 2014]
Substrates and products in Pseudonocardia autotrophica: simvastatin + [reduced NADPH-hemoprotein reductase] + O2 -> 6-beta-hydroxy-methyl-simvastatin + [oxidized NADPH-hemoprotein reductase] + H2O [Gewonyo 1991]
pH optimum in Pseudonocardia autotrophica: 6.8 [Gewonyo 1991]
Temperature optimum in Pseudonocardia autotrophica: 27 °C [Gewonyo 1991]
Application in Pseudonocardia autotrophica: synthesis (production of 6-beta-hydroxy-methyl-simvastatin, simvastatin and derivatives belong to the family of HMG-CoA reductase inhibitors, which are potent cholesterol-lowering therapeutic agents) [Gewonyo 1991]
Natural substrates and products in Claviceps purpurea P1: elymoclavine + [reduced NADPH-hemoprotein reductase] + O2 -> paspalic acid + [oxidized NADPH-hemoprotein reductase] + H2O (product: the product is the precursor for D-lysergic acid) [Haarmann 2006]; the enzyme possibly also catalyzes the oxidation of agroclavine, overview, the enzyme bridges the clavine and ergoline alkaloid pathways, it is critical in the ergot alkaloid gene cluster [Haarmann 2006]
Substrates and products in Claviceps purpurea P1: elymoclavine + [reduced NADPH-hemoprotein reductase] + O2 -> paspalic acid + [oxidized NADPH-hemoprotein reductase] + H2O [Haarmann 2006]; the enzyme possibly also catalyzes the oxidation of agroclavine, overview [Haarmann 2006]
Natural substrates and products in Phanerodontia chrysosporium BKM-F-1767: mechanisms of secondary metabolism and oxidative biotransformation pathways in this model white rot fungus, overview [Doddapaneni 2005]
Substrates and products in Phanerodontia chrysosporium BKM-F-1767: nonylphenol + [reduced NADPH-hemoprotein reductase] + O2 -> ? [Subramanian 2009]
Function in Culex quinquefasciatus: physiological function (for all genotype combinations tested, the mosquitoe exhibits multiplicative interactions between kdr and P450 detoxification, whether the resistance alleles are homozygous or heterozygous) [Hardstone 2009]
Application in Culex quinquefasciatus: medicine (the two major mechanisms that confer resistance to permethrin in Culex mosquitoes are target site insensitivity (i.e. kdr) and enhanced detoxification by cytochrome P450 monooxygenases) [Hardstone 2009]
Function in Arabidopsis thaliana: physiological function (circadian regulation of cytochrome P450 monooxygenases in phenylpropanoid, carotenoid, oxylipin, glucosinolate, and brassinosteroid biosyntheses, both P450 and non-P450 genes in the many branches of the phenylpropanoid pathway have similar circadian patterns of expression) [Pan 2009]
Source tissue in Arabidopsis thaliana: seedling [Pan 2009]
Substrates and products in Postia placenta MAD-698: 2 3,5,4'-trimethoxy-trans-stilbene + 2 [reduced NADPH-hemoprotein reductase] + 2 O2 -> 3-hydroxy-5,4'-dimethoxy-trans-stilbene + 3,5-dihydroxy-4'-methoxy-trans-stilbene + 2 [oxidized NADPH-hemoprotein reductase] + 2 H2O [Ide 2012]; 3,5-dimethoxy-trans-stilbene + [reduced NADPH-hemoprotein reductase] + O2 -> ? [Ide 2012]; no reaction with trans-stilbene [Ide 2012]
Substrates and products in Priestia megaterium DSM 32: p-xylene + O2 + [reduced NADPH-hemoprotein reductase] -> 2,5-dimethylphenol + H2O + [oxidized NADPH-hemoprotein reductase] [Tosstorff 2014]
Substrates and products in Aspergillus terreus MTCC 6324: the enzyme catalyzes oxidation of methanol, acetone, dimethylsulfoxide, n-hexadecane, n-octadecane, and naphthalene [Vatsyayan 2007]
Substrates and products in Sporothrix schenckii ATCC 58251: ketoconazole + reduced flavoprotein + O2 -> ? + oxidized flavoprotein + H2O [Matowane 2018]

Natural substrates and products in Phaffia rhodozyma VKPM Y2410: the enzyme is involved in the biosynthesis of astaxanthin, overview [Alvarez 2006]

Enzyme: EC 1.14.14.1: unspecific monooxygenase.
Protein in Drosophila melanogaster: studied in [Wang 2012]
Names used in Drosophila melanogaster: Cyp [Wang 2012]; CYP28A5 [Wang 2012]; CYP305A1 [Wang 2012]; CYP4AA1 [Wang 2012]; CYP4E2 [Wang 2012]; CYP9F2 [Wang 2012]; cytochrome P450 monooxygenase [Wang 2012]
Protein in Aspergillus terreus: studied in [Vatsyayan 2007]
Names used in Aspergillus terreus: Cyp [Vatsyayan 2007]; cytochrome P450 monooxygenase [Vatsyayan 2007]
Protein in Artemisia annua: Q2EPZ0 (variant CIM-Arogya) [Misra 2012]
Names used in Artemisia annua: Cyp [Misra 2012]; cytochrome P450 monooxygenase [Misra 2012]
Protein in Curvularia lunata: studied in [Lah 2011]
Names used in Curvularia lunata: BPH [Lah 2011]; CYP53A15 [Lah 2011]; cytochrome P450 reductase [Lah 2011]
Protein in Saccharothrix espanaensis: sam5 (Q2EYY8) [Lee 2014]
Names used in Saccharothrix espanaensis: Sam5 [Lee 2014]
Protein in Neogale vison: CYP1A1 (A7UDB5), CYP1A2 (A7UDB6) [Zhang 2009]
Names used in Neogale vison: CYP1A1 [Zhang 2009]; CYP1A2 [Zhang 2009]
Protein in Monopterus albus: Q2I129 (sole protogynous freshwater fish found that exhibits an adult sex change from functional females to males) [Liu 2009]
Names used in Monopterus albus: cytochrome P450 aromatase [Liu 2009]; P450arom [Liu 2009]
Protein in synthetic construct: studied in [Robin 2009]
Names used in synthetic construct: P450cam [Robin 2009]
Protein in Streptomyces sp.: several strains, Ema genes [Jungmann 2005]
Names used in Streptomyces sp.: Cyp [Jungmann 2005]; cytochrome P450 monooxygenase [Jungmann 2005]
Protein in Helicoverpa zea: corn earworm [Zeng 2006]
Names used in Helicoverpa zea: cytochrome P450 monooxygenase [Zeng 2006]
Protein in Echinochloa phyllopogon: herbicide-resistant and herbicide-susceptible late watergrass populations [Yun 2005]
Names used in Echinochloa phyllopogon: cytochrome P-450 monooxygenase [Yun 2005]
Protein in Postia placenta: studied in [Ide 2012]
Names used in Postia placenta: CYP53D2 [Ide 2012]; cytochrome P450 monooxygenase [Ide 2012]
Protein in Phaffia rhodozyma: wild-type strains ATCC 24203, ATCC 96594, and ATCC 96815, and astaxanthin-overproducing recombinant strains VKPM and Y2410, gene crtS [Alvarez 2006]
Names used in Phaffia rhodozyma: cytochrome-P450 hydroxylase [Alvarez 2006]
Protein in Bacillus licheniformis DSM 13: strain DSM13 [Dietrich 2008]
Protein in Streptomyces coelicolor A3(2): studied in [Lamb 2010]
Protein in Priestia megaterium ATCC 14581: cyp102A1 (P14779) [Roiban 2014]
Protein in Sporothrix schenckii: HMPREF1624_01477 (U7Q7I7) [Matowane 2018]
Names used in Sporothrix schenckii: CYP51 [Matowane 2018]; HMPREF1624_01477 [Matowane 2018]
Protein in Roseibium aggregatum DSM 13394: SIAM614_30676 (A0P0F6) [Yin 2014]
Protein in Pseudonocardia autotrophica: studied in [Gewonyo 1991]
Protein in Claviceps purpurea P1: gene cloA [Haarmann 2006]
Protein in Phanerodontia chrysosporium BKM-F-1767: Q4G2S1, Q4G2S2, Q4G2S3, Q4L230, Q4L231 (i.e. Sporotrichum pruinosum; Q4G2S1: fragment of cytochrome P450 monooxygenase PC-foxy1; i.e. Sporotrichum pruinosum; Q4G2S2: cytochrome P450 monooxygenase pc-2; i.e. Sporotrichum pruinosum; Q4G2S3: cytochrome P450 monooxygenase pc-6; i.e. Sporotrichum pruinosum; Q4L230: fragment of cytochrome P450 monooxygenase pc-5; i.e. Sporotrichum pruinosum; Q4L231: fragment of cytochrome P450 monooxygenase pc-4; i.e. Sporotrichum pruinosum) [Doddapaneni 2005]; i.e. Sporotrichum pruinosum [Subramanian 2009]
Protein in Culex quinquefasciatus: studied in [Hardstone 2009]
Names used in Culex quinquefasciatus: cytochrome P450-monooxygenase [Hardstone 2009]
Protein in Arabidopsis thaliana: studied in [Pan 2009]
Names used in Arabidopsis thaliana: cytochrome P450 monooxygenase [Pan 2009]
Protein in Postia placenta MAD-698: studied in [Ide 2012]
Protein in Priestia megaterium DSM 32: cyp102A1 (P14779) [Tosstorff 2014]; cyp102A1 (P14779) (bifunctional cytochrome P450/NADPH-P450 reductase, cf. EC 1.6.2.4) [Valikhani 2018]
Protein in Aspergillus terreus MTCC 6324: studied in [Vatsyayan 2007]
Protein in Sporothrix schenckii ATCC 58251: HMPREF1624_01477 (U7Q7I7) [Matowane 2018]

References:
[Gewonyo 1991] Gewonyo, K.; Buckland, B.C.; Lilly, M.D. Development of a large-scale continuous substrate to feed process for the biotransformation of simvastatin by Nocardia sp. (1991), Biotechnol. Bioeng., 37, 1101-1107.
[Jungmann 2005] Jungmann, V.; Molnar, I.; Hammer, P.E.; Hill, D.S.; Zirkle, R.; Buckel, T.G.; Buckel, D.; Ligon, J.M.; Pachlatko, J.P. Biocatalytic conversion of avermectin to 4"-oxo-avermectin: characterization of biocatalytically active bacterial strains and of cytochrome p450 monooxygenase enzymes and their genes (2005), Appl. Environ. Microbiol., 71, 6968-6976.
[Vatsyayan 2007] Vatsyayan, P.; Kumar, A.K.; Goswami, P.; Goswami, P. Broad substrate cytochrome P450 monooxygenase activity in the cells of Aspergillus terreus MTCC 6324 (2007), Biores. Technol., 99, 68-75.
[Doddapaneni 2005] Doddapaneni, H.; Chakraborty, R.; Yadav, J.S. Genome-wide structural and evolutionary analysis of the P450 monooxygenase genes (P450ome) in the white rot fungus Phanerochaete chrysosporium: Evidence for gene duplications and extensive gene clustering (2005), BMC Genomics, 6, 92.
[Haarmann 2006] Haarmann, T.; Ortel, I.; Tudzynski, P.; Keller, U. Identification of the cytochrome P450 monooxygenase that bridges the clavine and ergoline alkaloid pathways (2006), Chembiochem, 7, 645-652.
[Alvarez 2006] Alvarez, V.; Rodriguez-Saiz, M.; de la Fuente, J.L.; Gudina, E.J.; Godio, R.P.; Martin, J.F.; Barredo, J.L. The crtS gene of Xanthophyllomyces dendrorhous encodes a novel cytochrome-P450 hydroxylase involved in the conversion of beta-carotene into astaxanthin and other xanthophylls (2006), Fungal Genet. Biol., 43, 261-272.
[Zeng 2006] Zeng, R.S.; Niu, G.; Wen, Z.; Schuler, M.A.; Berenbaum, M.R. Toxicity of aflatoxin B1 to Helicoverpa zea and bioactivation by cytochrome P450 monooxygenases (2006), J. Chem. Ecol., 32, 1459-1471.
[Yun 2005] Yun, M.; Yogo, Y.; Miura, R.; Yamasue, Y.; Fischer, A.J. Cytochrome P-450 monooxygenase activity in herbicide-resistant and -susceptible late watergrass (Echinochloa phyllopogon) (2005), Pestic. Biochem. Physiol., 83, 107-114.
[Liu 2009] Liu, J.F.; Guiguen, Y.; Liu, S.J. Aromatase (P450arom) and 11beta-hydroxylase (P45011beta) genes are differentially expressed during the sex change process of the protogynous rice field eel, Monopterus albus (2009), Fish Physiol. Biochem., 35, 511-518.
[Subramanian 2009] Subramanian, V.; Yadav, J.S. Role of P450 monooxygenases in the degradation of the endocrine-disrupting chemical nonylphenol by the white rot fungus Phanerochaete chrysosporium (2009), Appl. Environ. Microbiol., 75, 5570-5580.
[Dietrich 2008] Dietrich, M.; Eiben, S.; Asta, C.; Do, T.A.; Pleiss, J.; Urlacher, V.B. Cloning, expression and characterisation of CYP102A7, a self-sufficient P450 monooxygenase from Bacillus licheniformis (2008), Appl. Microbiol. Biotechnol., 79, 931-940.
[Robin 2009] Robin, A.; Roberts, G.A.; Kisch, J.; Sabbadin, F.; Grogan, G.; Bruce, N.; Turner, N.J.; Flitsch, S.L. Engineering and improvement of the efficiency of a chimeric [P450cam-RhFRed reductase domain] enzyme (2009), Chem. Commun. (Camb. ), 0, 2478-2480.
[Hardstone 2009] Hardstone, M.C.; Leichter, C.A.; Scott, J.G. Multiplicative interaction between the two major mechanisms of permethrin resistance, kdr and cytochrome P450-monooxygenase detoxification, in mosquitoes (2009), J. Evol. Biol., 22, 416-423.
[Pan 2009] Pan, Y.; Michael, T.P.; Hudson, M.E.; Kay, S.A.; Chory, J.; Schuler, M.A. Cytochrome P450 monooxygenases as reporters for circadian-regulated pathways (2009), Plant Physiol., 150, 858-878.
[Zhang 2009] Zhang, X.; Moore, J.N.; Newsted, J.L.; Hecker, M.; Zwiernik, M.J.; Jones, P.D.; Bursian, S.J.; Giesy, J.P. Sequencing and characterization of mixed function monooxygenase genes CYP1A1 and CYP1A2 of Mink (Mustela vison) to facilitate study of dioxin-like compounds (2009), Toxicol. Appl. Pharmacol., 234, 306-313.
[Lamb 2010] Lamb, D.C.; Lei, L.; Zhao, B.; Yuan, H.; Jackson, C.J.; Warrilow, A.G.; Skaug, T.; Dyson, P.J.; Dawson, E.S.; Kelly, S.L.; Hachey, D.L.; Waterman, M.R. Streptomyces coelicolor A3(2) CYP102 protein, a novel fatty acid hydroxylase encoded as a heme domain without an N-terminal redox partner (2010), Appl. Environ. Microbiol., 76, 1975-1980.
[Wang 2012] Wang, S.P.; He, G.L.; Chen, R.R.; Li, F.; Li, G.Q. The involvement of cytochrome P450 monooxygenases in methanol elimination in Drosophila melanogaster larvae (2012), Arch. Insect Biochem. Physiol., 79, 264-275.
[Ide 2012] Ide, M.; Ichinose, H.; Wariishi, H. Molecular identification and functional characterization of cytochrome P450 monooxygenases from the brown-rot basidiomycete Postia placenta (2012), Arch. Microbiol., 194, 243-253.
[Misra 2012] Misra, A.; Chanotiya, C.S.; Gupta, M.M.; Dwivedi, U.N.; Shasany, A.K. Characterization of cytochrome P450 monooxygenases isolated from trichome enriched fraction of Artemisia annua L. leaf (2012), Gene, 510, 193-201.
[Lah 2011] Lah, L.; Podobnik, B.; Novak, M.; Korosec, B.; Berne, S.; Vogelsang, M.; Krasevec, N.; Zupanec, N.; Stojan, J.; Bohlmann, J.; Komel, R. The versatility of the fungal cytochrome P450 monooxygenase system is instrumental in xenobiotic detoxification (2011), Mol. Microbiol., 81, 1374-1389.
[Roiban 2014] Roiban, G.; Agudo, R.; Ilie, A.; Lonsdale, R.; Reetz, M. CH-activating oxidative hydroxylation of 1-tetralones and related compounds with high regio- and stereoselectivity (2014), Chem. Commun. (Camb.), 50, 14310-14313 .
[Matowane 2018] Matowane, R.; Wieteska, L.; Bamal, H.; Kgosiemang, I.; Van Wyk, M.; Manume, N.; Abdalla, S.; Mashele, S.; Gront, D.; Syed, K. In silico analysis of cytochrome P450 monooxygenases in chrgranulomatous infectious fungus onic Sporothrix schenckii Special focus on CYP51 (2018), Biochim. Biophys. Acta, 1866, 166-177 .
[Yin 2014] Yin, Y.; Yu, H.; Luan, Z.; Li, R.; Ouyang, P.; Liu, J.; Xu, J. Unusually broad substrate profile of self-sufficient Cytochrome P450 monooxygenase CYP116B4 from Labrenzia aggregata (2014), ChemBioChem, 15, 2443-2449 .
[Lee 2014] Lee, H.; Kim, B.; Ahn, J. Production of bioactive hydroxyflavones by using monooxygenase from Saccharothrix espanaensis (2014), J. Biotechnol., 176, 11-17 .
[Tosstorff 2014] Tosstorff, A.; Dennig, A.; Ruff, A.; Schwaneberg, U.; Sieber, V.; Mangold, K.; Schrader, J.; Holtmann, D. Mediated electron transfer with monooxygenases - Insight in interactions between reduced mediators and the co-substrate oxygen (2014), J. Mol. Catal. B, 108, 51-58 .
[Valikhani 2018] Valikhani, D.; Bolivar, J.; Dennig, A.; Nidetzky, B. A tailor-made, self-sufficient and recyclable monooxygenase catalyst based on coimmobilized cytochrome P450 BM3 and glucose dehydrogenase (2018), Biotechnol. Bioeng., 115, 2416-2425 .